Regulated operon: yjbX
Species: Bacillus subtilis 168
Database: DBTBS 4.1

Genes
Genes Synonyms Direction Genome position Function COG ID
yjbX cotO + 1247977..1248660

 

Operon evidence: downstream gene is in the opposite direction
Reference:

Promoters

Binding factor Regulation Location Absolute position Binding seq.(cis-element) Experimental evidence
SigE Promoter -39:+10 1248609..1248657 TTTCTTCTGATTTTCAGCTTTCTGTCATATAGATAGAATATGACACAAT Eichenberger P, et al. (2003): AR, 5'-RACE-PCR
Feucht A, et al. (2003): AR DB RG

Terminator

Terminator sequence Absolute position Position from stop codon Free energy [kcal/mol] Downstream of
AAAAAGCTGCCCGGCTGATGTTGCCGGACAGCTTTTTTTACATAGAG
     >>>>>>>>>>       <<<<<<<<<<
1249363..1249389
703..729
-16.6
yjbX
